Candidate Homo sapiens genes, from OCR of the figure and alias matching: IL6, ACE, AGT, BAMBI, CCNB1, CDK1, SRC, GRB2, RAC1, RHO, SRF, TIMP2, TIMP1, TNC

Caption: Network architecture of the cardiac fibroblast signaling model implemented in ECMSim. The network integrates ten input molecules (E2, IL6, NP, TGF-β, IL1, TNF-α, NE, PDGF, ET1, AngII, and tension) that activate membrane receptors and trigger intracellular signaling cascades. Key signaling modules include MAPK pathways (ERK, p38, JNK), PI3K-Akt-mTORC signaling, Rho GTPase mechanotransduction, and calcium-dependent pathways. These converge on transcription factors (STAT, Smad3, CREB, AP1, NFAT, SRF, YAP, NF-κB) that regulate expression of ECM molecules including collagens (proCI, proCIII), matrix metalloproteinases (proMMP1, 2, 3, 8, 9, 12, 14), tissue inhibitors (TIMP1, TIMP2), matricellular proteins (CTGF, periostin, fibronectin, tenascin-C, thrombospondin-4, osteopontin), and other ECM regulators (αSMA, PAI1, EDAFN). Feedback molecules (TGF-βfb, AngIIfb, IL6fb, ET1fb, tensionfb) enable autocrine and paracrine signaling. Arrows indicate activation, bar-headed lines indicate inhibition, and “AND” gates represent cooperative regulatory interactions requiring multiple inputs for activation
Paper: ECMSim: A high-performance web simulation of cardiac ECM remodeling through integrated ODE-based signaling and diffusion. Hasi Hays, et al. ArXiv. 2025 Oct 14;NA(NA). PMC12633155, F1
Pathway figure: Comprehensive cardiac fibroblast signaling network
